Imam2011_RhodobacterSphaeroides_MetabolicNetwork (BioModels MODEL1106220000): Biotin metabolism
Organism: Cereibacter sphaeroides
3 reactions and 2 genes.

reaction | equation | compartment | EC | gene rule | PMID
biotin synthase | Dethiobiotin + Sulfur + 2 S-Adenosyl-L-methionine + 2 H <-> Biotin + 2 L-Methionine + 2 5'-Deoxyadenosine | cytosol | - | RSP_1923 | -
biotin protein ligase | ATP + Biotin + H <-> Diphosphate + Biotinyl-5'-AMP | cytosol | - | RSP_2532 | -
biotin protein ligase | Biotinyl-5'-AMP + Apo-[carboxylase] <-> AMP + Holo-[carboxylase] + 2 H | cytosol | - | RSP_2532 | -